EC 2.3.1.78: heparan-alpha-glucosaminide N-acetyltransferase

Reaction catalysed:
- alpha-D-glucosaminyl-[heparan sulfate](n) + acetyl-CoA = N-acetyl-alpha-D-glucosaminyl-[heparan sulfate](n) + CoA + H(+)
Comments:
- Brings about the acetylation of glucosamine groups of heparan sulfate and heparin from which the sulfate has been removed.
- Also acts on heparin.
- Not identical with EC 2.3.1.3 or EC 2.3.1.4.
Class: Transferases (EC 2.-.-.-) > Acyltransferases (EC 2.3.-.-) > Transferring groups other than amino-acyl groups (EC 2.3.1.-)
Rhea reactions: alpha-D-glucosaminyl-[heparan sulfate](n) + acetyl-CoA = N-acetyl-alpha-D-glucosaminyl-[heparan sulfate](n) + CoA + H(+) (RHEA:15125)

Swiss-Prot proteins (2 in 2 organisms):
- Homo sapiens (Human): HGSNAT (Q68CP4)
- Mus musculus (Mouse): Hgsnat (Q3UDW8)
